Curated chemical-gene interactions, Comparative Toxicogenomics Database
Organism: Cyprinus carpio

The compound results in increased activity of protein:
- ESR1 (PMID 24689804)

Compound: nonylphenol (MeSH C025256)
